Pathway figure: TNF‐p100 pathway subverts noncanonical NF‐KB signaling in inflamed secondary lymphoid organs
Paper: A TNF‐p100 pathway subverts noncanonical NF‐κB signaling in inflamed secondary lymphoid organs. Tapas Mukherjee, et al. EMBO J. 2017 Dec 1;36(23):3501-3516. PMC5709727, F7
Text mining of the figure suggests these Mus musculus genes: Ltbr, Traf2, Traf3, Relb, Rela

Caption: In resting cells, TRAF2:TRAF3:cIAP complex promotes the degradation of NIK, and p100‐IκBδ retains RelB and other NF‐κB monomers. Activation of LTβR leads to the proteolysis of TRAF2 and TRAF3 that rescues NIK from the constitutive degradation. NIK in association with IKK1 induces the processing of p100 into p52 that liberates the RelB heterodimers. TNF signal renders TRAF2 and TRAF3 resistant to degradation in LTβR‐stimulated cells resulting in the inactivation of NIK. In addition, TNF‐activated RelA dimers induce the transcription of Nfkb2 mRNA, which encodes p100. Therefore, TNF treatment of LTβR‐stimulated cells potently accumulates the precursor p100, which sequesters the pre‐existing nuclear RelB dimers as inhibitory IκBδ and terminates RelB‐mediated expressions of homeostatic chemokines. The proposed mechanism impedes continuing ingress of naïve lymphocytes in reactive SLOs.
